# hsa-miR-218-2-3p

Organism: Mus musculus
Source: miRTarBase
Content: experimentally tested microRNA to target interactions; genes are those of the organism named

Weak evidence from HITS-CLIP聽, PMID 24038734 (1):
- Tpgs2 (tubulin polyglutamylase complex subunit 2)
